MS4A5 (Homo sapiens): relations recorded in Comparative Toxicogenomics Database

MS4A5 is affected by aflatoxin B1 [PMID 27153756]; all-trans-retinoic acid [PMID 33167477]; benzo[a]pyrene [PMID 27901495]; bisphenol A [PMID 31601247]; cadmium atom [PMID 35301059]; fulvestrant [PMID 31601247].